Cadm1
Organism: Mus musculus
Protein name: Cell adhesion molecule 1

Ligands in cell-cell communication lists:
1. Cadm3 (Cell adhesion molecule 3): listed by Baccin 2020, CellChatDB v2, ConnectomeDB2025, LIANA mouse consensus, NicheNet v1; CADM signalling; cell-cell contact; predicted; membrane ligand; curators' verdict: correct; PMID 33397712, 15741237, 30131958, 17823505
2. Crtam (Cytotoxic and regulatory T-cell molecule): listed by Baccin 2020, CellChatDB v2, ConnectomeDB2025, LIANA mouse consensus, NicheNet v1; CADM signalling; cell-cell contact; inferred from the human pair; predicted; membrane ligand; curators' verdict: correct; PMID 26694968, 16091383, 30131958
3. Cadm1 (Cell adhesion molecule 1): listed by Baccin 2020, CellChatDB v2, ConnectomeDB2025, NicheNet v1; CADM signalling; cell-cell contact; membrane ligand; curators' verdict: correct; PMID 24503895, 17250899, 25268382, 30131958, 17823505
4. Adam10 (Disintegrin and metalloproteinase domain-containing protein 10): listed by CellTalkDB, LIANA mouse consensus; PMID 22172944
5. Nectin3 (Nectin-3): listed by Baccin 2020, ConnectomeDB2025; most lists have ligand and receptor the other way round; membrane ligand; curators' verdict: correct; PMID 22703826, 17823505
6. Cadm2 (Cell adhesion molecule 2): listed by ConnectomeDB2025; inferred from the human pair; PMID 30131958
7. Cadm4 (Cell adhesion molecule 4): listed by ConnectomeDB2025; inferred from the human pair; PMID 30131958
8. Lgals3 (Galectin-3): listed by NicheNet v1; predicted